theobromine biosynthesis II (via xanthine) (MetaCyc pathway; reactions matched in BKMS-react)

1. S-adenosyl-L-methionine + xanthine = H+ + 3-methylxanthine + S-adenosyl-L-homocysteine
   enzyme: no enzyme assigned
   note: natural substrates
   ids: MetaCyc RXN-7602
2. S-adenosyl-L-methionine + 3-methylxanthine = H+ + theobromine + S-adenosyl-L-homocysteine
   enzyme: no enzyme assigned
   note: natural substrates
   ids: MetaCyc RXN-7603
Gene names in square brackets are Swiss-Prot proteins with that EC number.